Pathway: lipopolysaccharide biosynthesis
Organism: Escherichia coli (strain ATCC 8739 / DSM 1576 / NBRC 3972 / NCIMB 8545 / WDCM 00012 / Crooks)

Class: Bacterial outer membrane biogenesis

Member: Bifunctional polymyxin resistance protein ArnA, gene arnA (EcolC_1394), UniProt B1IXT2, EC 2.1.2.13, 1.1.1.305
  UDP-alpha-D-glucuronate + NAD(+) = UDP-beta-L-threo-pentopyranos-4-ulose + CO2 + NADH [RHEA:24702]
  UDP-4-amino-4-deoxy-beta-L-arabinose + (6R)-10-formyltetrahydrofolate = UDP-4-deoxy-4-formamido-beta-L-arabinose + (6S)-5,6,7,8-tetrahydrofolate + H(+) [RHEA:24706]
  Function: Bifunctional enzyme that catalyzes the oxidative decarboxylation of UDP-glucuronic acid (UDP-GlcUA) to UDP-4-keto-arabinose (UDP-Ara4O) and the addition of a formyl group to UDP-4-amino-4-deoxy-L-arabinose (UDP-L-Ara4N) to form UDP-L-4-formamido-arabinose (UDP-L-Ara4FN). The modified arabinose is attached to lipid A and is required for resistance to polymyxin and cationic antimicrobial peptides.
  Evidence for the pathway: by sequence model
Member: UDP-4-amino-4-deoxy-L-arabinose--oxoglutarate aminotransferase, gene arnB (EcolC_1396), UniProt B1IXT4, EC 2.6.1.87
  UDP-4-amino-4-deoxy-beta-L-arabinose + 2-oxoglutarate = UDP-beta-L-threo-pentopyranos-4-ulose + L-glutamate [RHEA:24710]
  Cofactors: pyridoxal 5'-phosphate
  Evidence for the pathway: by sequence model
Member: Undecaprenyl-phosphate 4-deoxy-4-formamido-L-arabinose transferase, gene arnC (EcolC_1395), UniProt B1IXT3, EC 2.4.2.53
  UDP-4-deoxy-4-formamido-beta-L-arabinose + di-trans,octa-cis-undecaprenyl phosphate = 4-deoxy-4-formamido-alpha-L-arabinopyranosyl di-trans,octa-cis-undecaprenyl phosphate + UDP [RHEA:27722]
  Location: Cell inner membrane; Multi-pass membrane protein
  Function: Catalyzes the transfer of 4-deoxy-4-formamido-L-arabinose from UDP to undecaprenyl phosphate. The modified arabinose is attached to lipid A and is required for resistance to polymyxin and cationic antimicrobial peptides.
  Evidence for the pathway: by sequence model
Member: Probable 4-deoxy-4-formamido-L-arabinose-phosphoundecaprenol deformylase ArnD, gene arnD (EcolC_1393), UniProt B1IXT1, EC 3.5.1.n3
  4-deoxy-4-formamido-alpha-L-arabinopyranosyl di-trans,octa-cis-undecaprenyl phosphate + H2O = 4-amino-4-deoxy-alpha-L-arabinopyranosyl di-trans,octa-cis-undecaprenyl phosphate + formate [RHEA:27734]
  Function: Catalyzes the deformylation of 4-deoxy-4-formamido-L-arabinose-phosphoundecaprenol to 4-amino-4-deoxy-L-arabinose-phosphoundecaprenol. The modified arabinose is attached to lipid A and is required for resistance to polymyxin and cationic antimicrobial peptides.
  Evidence for the pathway: by sequence model
Member: Probable 4-amino-4-deoxy-L-arabinose-phosphoundecaprenol flippase subunit ArnE, gene arnE (EcolC_1391), UniProt B1IXS9
  Location: Cell inner membrane; Multi-pass membrane protein
  Function: Translocates 4-amino-4-deoxy-L-arabinose-phosphoundecaprenol (alpha-L-Ara4N-phosphoundecaprenol) from the cytoplasmic to the periplasmic side of the inner membrane.
  Evidence for the pathway: by sequence model
Member: Probable 4-amino-4-deoxy-L-arabinose-phosphoundecaprenol flippase subunit ArnF, gene arnF (EcolC_1390), UniProt B1IXS8
  Location: Cell inner membrane; Multi-pass membrane protein
  Function: Translocates 4-amino-4-deoxy-L-arabinose-phosphoundecaprenol (alpha-L-Ara4N-phosphoundecaprenol) from the cytoplasmic to the periplasmic side of the inner membrane.
  Evidence for the pathway: by sequence model
Member: 2-dehydro-3-deoxyphosphooctonate aldolase, gene kdsA (EcolC_2411), UniProt B1ITN8, EC 2.5.1.55
  D-arabinose 5-phosphate + phosphoenolpyruvate + H2O = 3-deoxy-alpha-D-manno-2-octulosonate-8-phosphate + phosphate [RHEA:14053]
  Location: Cytoplasm
  Evidence for the pathway: by sequence model
Member: 3-deoxy-manno-octulosonate cytidylyltransferase, gene kdsB (EcolC_2678), UniProt B1IW13, EC 2.7.7.38
  3-deoxy-alpha-D-manno-oct-2-ulosonate + CTP = CMP-3-deoxy-beta-D-manno-octulosonate + diphosphate [RHEA:23448]
  Location: Cytoplasm
  Evidence for the pathway: by sequence model
